Myeloid checkpoints for cancer immunotherapy
Myeloid checkpoints for cancer immunotherapy. Yixin Qian, et al. Chin J Cancer Res. 2022 Oct 30;34(5):460-482. PMC9646457, F7

Role of LILRB family. LILRB1 inhibits Fc receptor-mediated signaling in NK cells and monocytes and possibly plays an anti-tumor effect in hepatocarcinoma cells by activating SHP-1, which could then inhibit PI3K/Akt pathway. In endometrial cancer cells, LILRB2 could enhance the SHP2/CaMK1/CREB signaling pathways. LILRB4 supports tumor cell infiltration into tissues and suppresses T cell activity possibly via APOE, LILRB4, SHP-2, uPAR and ARG1 in AML cells. LILRB, leukocyte immunoglobulin-like receptor B; SHP, SH2-domain bearing protein tyrosine phosphatase; NK, natural killer; AML, acute myeloid leukemia.

Text mining of the figure suggests these Homo sapiens genes: LILRB1, B2M, SRC, LILRB2, APOE, LILRB4, ARG1
